Pathway figure: STING and liver disease
Paper: STING and liver disease. Can Chen, et al. J Gastroenterol. 2021;56(8):704-712. PMC8219471, F1
Possible Homo sapiens genes, matched automatically to the figure's text: CGAS, IRF3, BGN

Caption: cGAS–STING signaling pathway in liver immune cells. When exogenous pathogens such as viruses and bacteria invade cells, the released exogenous DNA and endogenous host DNA are recognized by cGAS and activate STING through the production of cGAMP. The activated STING produces a large number of cytokines such as interferons and inflammatory factors mainly through the downstream TBK1–IRF3 and IKK–NF-κB signaling pathways. After these cytokines are released extracellularly, they can exert immunological effects such as anti-cancer, anti-viral, inflammation, and non-immunological effects such as cell senescence and apoptosis
